MNXR129984: acid phosphatase

Reaction: keto-D-fructose 1-phosphate (MNXM1102054) + phosphate (MNXM9) = beta-D-fructose 1,6-bisphosphate (MNXM1364229) + 2 H(+) (MNXM1) + H2O (WATER)
Mass and charge balanced.
Compounds:
- keto-D-fructose 1-phosphate (MNXM1102054; chebi:18105), C6H13O9P, charge 0, SMILES O=C(COP(=O)(O)O)[C@@H](O)[C@H](O)[C@H](O)CO
- phosphate (MNXM9; chebi:43474), HO4P, charge -2, SMILES [H]OP(=O)([O-])[O-]
- beta-D-fructose 1,6-bisphosphate (MNXM1364229; chebi:32966), C6H10O12P2, charge -4, SMILES O=P([O-])([O-])OC[C@H]1O[C@](O)(COP(=O)([O-])[O-])[C@@H](O)[C@@H]1O
- H(+) (MNXM1; mnx:PROTON), H, charge 1, SMILES [H+]
- H2O (WATER; mnx:WATER), H2O, charge 0, SMILES [H]O[H]
EC numbers: 3.1.3.2 (acid phosphatase)

The same reaction in each source database:
- SABIO-RK 10726: H2O + D-Fructose 1,6-bisphosphate = Phosphate + D-Fructose monophosphate
